L-arginine degradation via AST pathway in Escherichia coli (strain K12 / DH10B)

Class: Amino-acid degradation

Sub-pathway: L-glutamate and succinate from L-arginine
Step 1 of 5: Arginine N-succinyltransferase, gene astA (ECDH10B_1885), UniProt B1XGK8, EC 2.3.1.109
  succinyl-CoA + L-arginine = N(2)-succinyl-L-arginine + CoA + H(+) [RHEA:15185]
  Evidence for the pathway: by sequence model
Step 2 of 5: N-succinylarginine dihydrolase, gene astB (ECDH10B_1883), UniProt B1XGK6, EC 3.5.3.23
  N(2)-succinyl-L-arginine + 2 H2O + 2 H(+) = N(2)-succinyl-L-ornithine + 2 NH4(+) + CO2 [RHEA:19533]
  Evidence for the pathway: by sequence model
Step 3 of 5: Succinylornithine transaminase, gene astC (ECDH10B_1886), UniProt B1XGK9, EC 2.6.1.81
  N(2)-succinyl-L-ornithine + 2-oxoglutarate = N-succinyl-L-glutamate 5-semialdehyde + L-glutamate [RHEA:16953]
  Cofactors: pyridoxal 5'-phosphate
  Function: Catalyzes the transamination of N(2)-succinylornithine and alpha-ketoglutarate into N(2)-succinylglutamate semialdehyde and glutamate. Can also act as an acetylornithine aminotransferase.
  Evidence for the pathway: by sequence model
Step 4 of 5: N-succinylglutamate 5-semialdehyde dehydrogenase, gene astD (ECDH10B_1884), UniProt B1XGK7, EC 1.2.1.71
  N-succinyl-L-glutamate 5-semialdehyde + NAD(+) + H2O = N-succinyl-L-glutamate + NADH + 2 H(+) [RHEA:10812]
  Function: Catalyzes the NAD-dependent reduction of succinylglutamate semialdehyde into succinylglutamate.
  Evidence for the pathway: by sequence model
Step 5 of 5: Succinylglutamate desuccinylase, gene astE (ECDH10B_1882), UniProt B1XGK5, EC 3.5.1.96
  N-succinyl-L-glutamate + H2O = L-glutamate + succinate [RHEA:15169]
  Cofactors: Zn(2+)
  Evidence for the pathway: by sequence model
